Schematic illustration of the major EBV proteins and corresponding targets, by which EBV modulates the TGF‐B signaling pathway
Viruses as key modulators of the TGF‐β pathway; a double‐edged sword involved in cancer. Habibollah Mirzaei, et al. Rev Med Virol. 2018 Mar;28(2):e1967. PMC7169117, F5

A schematic illustration of the major EBV proteins and corresponding targets, by which EBV modulates the TGF‐β signaling pathway

Text mining of the figure suggests these Homo sapiens genes: SMAD4, PTPRK, ATF3, ID1
Text mining of the figure suggests these Mus musculus genes: Smad4, Ptprk, Atf3, Id1
